Pathway figure: Getting ready for building: signaling and autophagosome biogenesis
Paper: Getting ready for building: signaling and autophagosome biogenesis. Adi Abada, et al. EMBO Rep. 2014 Aug;15(8):839-852. PMC4197041, Figure 1
Text mining of the figure suggests these Homo sapiens genes: PDK1, TSC1, RHEB, SLC7A5, TSC2, ULK1, TRAF6, MYD88, EIF2A, GAB2, GRB2, TLR4, STAT3, EGFR

Caption: (A) Amino acids are key regulators of autophagy. When they are in excess, mTORC1 is targeted to the lysosomal membrane, where it is activated by Rheb and inhibits autophagy through phosphorylation of Ulk1 complex subunits. (B) Binding of insulin to its receptor (IR) activates mTOR via the PI3KC1/Akt/TSC pathway, inhibiting autophagy. The expression of autophagy-related proteins is inhibited after the inhibition of FoxO transcription factors by Akt. Glucose 6-phosphate inhibits the activity of hexokinase-II, an mTOR activator, inhibiting autophagy. (C) Activation of EGFR by its ligand inhibits autophagy directly by the phosphorylation of Beclin1 or indirectly via GRB2 and GAB2, as well as via the phosphorylation of STAT3, which releases eIF2α to induce the expression of autophagy-related proteins. (D) TLR4 is activated upon binding of LPS, leading to the recruitment of adaptor proteins to the plasma membrane. As a consequence, TRAF6 is recruited, resulting in the Lys63-linked ubiquitination of Beclin1, allowing it to bind PI3KC3 and induce autophagy. Nrf2 is activated, up-regulating the expression of p62.See Glossary for definitions and the text for details.
